A biochemical reaction

Equation:
NAD+ + [Dinitrogen reductase] <=> Nicotinamide + ADP-D-ribosyl-[dinitrogen reductase]

Compounds:
  NAD+ (C00003, C21H28N7O14P2)
  Nicotinamide (C00153, C6H6N2O)
  ADP-D-ribosyl-[dinitrogen reductase] (C01253, C22H34N10O15P2R2)
  [Dinitrogen reductase] (C03315, C7H13N5O2R2)

Substrate-product pairs:
  NAD+ / Nicotinamide (RC00033)
  ADP-D-ribosyl-[dinitrogen reductase] / [Dinitrogen reductase] (RC00178)

Name of this reaction: NAD+:[dinitrogen reductase](ADP-D-ribosyl)transferase
KEGG reaction R03447

Enzymes:
  NAD+---dinitrogen-reductase ADP-D-ribosyltransferase (EC 2.4.2.37)

Cross-references:
  RHEA: 18080
